Published model iRS1597: Porphyrin and chlorophyll metabolism
Organism: Arabidopsis thaliana
27 reactions and 22 genes.
The model file names no subsystems; reactions are grouped by the subsystem or pathway that their identifiers have in BiGG, VMH, KEGG or MetaCyc, so a group may be only a fragment of its pathway.

1. (S)-4-Amino-5-oxopentanoate 4,5-aminomutase
   (S)-4-Amino-5-oxopentanoate => 5-Aminolevulinate  (cytoplasm)
   Genes: GSA2 [AT3G48730] or GSA1 [AT5G63570]

2. 5-aminolevulinate hydro-lyase (adding 5-aminolevulinate and
   2 5-Aminolevulinate => 2 H2O + Porphobilinogen  (cytoplasm)
   Genes: hemb2 [AT1G44318] or HEMB1 [AT1G69740]

3. porphobilinogen:(4-[2-carboxyethyl]-3-[carboxymethyl]pyrrol-2-yl)methyltransferase (hydrolysing);
   H2O + 4 Porphobilinogen => 4 NH3 + Hydroxymethylbilane  (cytoplasm)
   Genes: HEMC [AT5G08280]

4. Hydroxymethylbilane hydro-lyase(cyclizing)
   Hydroxymethylbilane => H2O + Uroporphyrinogen III  (cytoplasm)

5. S-Adenosyl-L-methionine:uroporphyrin-III C-methyltransferase
   2 S-Adenosyl-L-methionine + Uroporphyrinogen III => 2 S-Adenosyl-L-homocysteine + H+ + Precorrin 2  (cytoplasm)
   Genes: UPM1 [AT5G40850]

6. S-adenosyl-L-methionine:magnesium-protoporphyrin-IX
   S-Adenosyl-L-homocysteine + Magnesium protoporphyrin monomethyl ester => S-Adenosyl-L-methionine + Magnesium protoporphyrin  (cytoplasm)

7. Magnesium-protoporphyrin IX chelatase
   ADP + Orthophosphate + 4 H+ + Magnesium protoporphyrin => H2O + ATP + Magnesium + Protoporphyrin  (cytoplasm)
   Genes: GUN5 [AT5G13630]

8. protoheme ferro-lyase (protoporphyrin-forming)
   Protoporphyrin + Fe2+ => Heme + 2 H+  (cytoplasm)
   Genes: FC1 [AT5G26030]

9. Coproporphyrinogen:oxygen oxidoreductase(decarboxylating)
   2 H2O + 2 CO2 + Protoporphyrinogen IX => Oxygen + 2 H+ + Coproporphyrinogen III  (cytoplasm)
   Genes: LIN2 [AT1G03475]

10. Uroporphyrinogen-III carboxy-lyase
   4 CO2 + Coproporphyrinogen III => 4 H+ + Uroporphyrinogen III  (cytoplasm)

11. Protoporphyrinogen-IX:oxygen oxidoreductase
   Oxygen + Protoporphyrinogen IX => 2 H2O + 2 H+ + Protoporphyrin  (cytoplasm)
   Genes: PPOX [AT4G01690] and HEMG2 [AT5G14220]

12. (3Z)-phytochromobilin:ferredoxin oxidoreductase
   10 H+ + Reduced ferredoxin + 5 Biliverdin => Oxidized ferredoxin + 5 (3Z)-Phytochromobilin  (cytoplasm)
   Genes: HY2 [AT3G09150]

13. Chlorophyllide-a:NADP+ 7,8-oxidoreductase
   NADPH + H+ + Protochlorophyllide => NADP+ + Chlorophyllide  (cytoplasm)

14. chlorophyll chlorophyllidohydrolase
   2 H+ + Phytol + Chlorophyllide => H2O + Chlorophyll a  (cytoplasm)
   Genes: CLH1 [AT1G19670] or CLH2 [AT5G43860]

15. chlorophyllide-a:phytyl-diphosphate phytyltransferase
   Diphosphate + Chlorophyll a => 2 H+ + Chlorophyllide + Phytyl diphosphate  (cytoplasm)
   Genes: G4 [AT3G51820]

16. R08203_c
   H2O + NADP+ + 7-Hydroxychlorophyllide a <=> NADPH + Oxygen + H+ + Chlorophyllide  (cytoplasm)
   Genes: CH1 [AT1G44446]

17. Uroporphyrinogen I carboxy-lyase
   4 H+ + Uroporphyrinogen I => 4 CO2 + Coproporphyrinogen I  (cytoplasm)

18. magnesium-protoporphyrin-IX 13-monomethyl ester,NADPH:oxygen
   2 H2O + NADP+ + Divinylprotochlorophyllide <=> NADPH + Oxygen + 13(1)-Oxo-magnesium-protoporphyrin IX 13-monomethyl ester  (cytoplasm)
   Genes: CRD1 [AT3G56940]

19. magnesium-protoporphyrin-IX 13-monomethyl ester,NADPH:oxygen
   2 H2O + NADP+ + 13(1)-Oxo-magnesium-protoporphyrin IX 13-monomethyl ester <=> NADPH + Oxygen + H+ + 13(1)-Hydroxy-magnesium-protoporphyrin IX 13-monomethyl ester  (cytoplasm)
   Genes: CRD1 [AT3G56940]

20. magnesium-protoporphyrin-IX 13-monomethyl ester,NADPH:oxygen
   H2O + NADP+ + 13(1)-Hydroxy-magnesium-protoporphyrin IX 13-monomethyl ester <=> NADPH + Oxygen + H+ + Magnesium protoporphyrin monomethyl ester  (cytoplasm)
   Genes: CRD1 [AT3G56940]

21. chlorophyllide-a:NADP+ 7,8-oxidoreductase
   NADPH + H+ + Divinylprotochlorophyllide => NADP+ + Divinyl chlorophyllide a  (cytoplasm)

22. coproporphyrinogen-III:S-adenosyl-L-methionine
   2 CO2 + L-Methionine + H+ + Protoporphyrinogen IX + 5'-Deoxyadenosine => S-Adenosyl-L-methionine + Coproporphyrinogen III  (cytoplasm)
   Genes: AT5G63290

23. R07412_c
   2 H+ + Heme A => Heme O  (cytoplasm)
   Genes: COX15 [AT5G56090]

24. R07411_c
   Heme O => Heme + 4 H+  (cytoplasm)
   Genes: COX10 [AT2G44520]

25. R08204_c
   2 H2O + NADP+ + Chlorophyllide b <=> NADPH + Oxygen + H+ + 7-Hydroxychlorophyllide a  (cytoplasm)
   Genes: CH1 [AT1G44446]

26. 7-hydroxychlorophyllide-a:NAD+ oxidoreductase
   NADH + H+ + Chlorophyllide b <=> NAD+ + 7-Hydroxychlorophyllide a  (cytoplasm)
   Genes: NYC1 [AT4G13250]

27. pheophorbide-a,NADPH:oxygen oxidoreductase (biladiene-forming)
   NADP+ + Red chlorophyll catabolite <=> NADPH + Oxygen + 2 H+ + Pheophorbide a  (cytoplasm)
   Genes: ACD1 [AT3G44880]

Genes: FC1, GSA2, GSA1, UPM1, LIN2, PPOX, HEMG2, HY2, GUN5, CLH1, CLH2, CRD1, G4, AT5G63290, COX10, COX15, CH1, NYC1, ACD1, hemb2, HEMB1, HEMC